Acetyl-CoA + Dihydro-lipoamide = CoA + 6-S-Acetyl-dihydro-lipoamide ( Butanoate metabolism )

Organism: Homo sapiens
Source: INOH (Pathway Commons 12) MI0021702

Steps:

Reaction 1: Transference
Dihydro-lipoamide + Acetyl-CoA <=> 6-S-Acetyl-dihydro-lipoamide + CoA
Compartment: cell
Catalysed by: DLAT
Regulated by: PDHX
Where:
  6-S-Acetyl-dihydro-lipoamide = S(6)-acetyldihydrolipoamide
  CoA = coenzyme A
Follows, from another pathway: 2 Acetyl-CoA = CoA + Acetoacetyl-CoA ( Butanoate metabolism ); (S)-3-Hydroxy-3-methyl-glutaryl-CoA = Acetyl-CoA + Acetoacetic acid ( Butanoate metabolism )

Members (2): DLAT, PDHX